Hoxa1 (MGI:MGI:96170)
GO-CAM causal activity model. Organism: Mus musculus.

Annotated activities:
- Hoxa1 acts causally upstream of or within rhombomere 4 development (results in development of rhombomere 4) [PMID 8102800, PMID 9806922]
- Hoxa1 acts causally upstream of or within nervous system development (results in development of vagus ganglion) [PMID 15367676]
- Hoxa1 acts causally upstream of or within nervous system development (results in development of glossopharyngeal ganglion) [PMID 15367676]
- Hoxa1 acts causally upstream of or within central nervous system neuron differentiation (occurs in rhombomere 3; results in acquisition of features of CNS neuron (sensu Vertebrata)) [PMID 9806922]
- Hoxa1 acts causally upstream of or within rhombomere 5 development (results in development of rhombomere 5) [PMID 8102800, PMID 9806922]
- Hoxa1 acts causally upstream of or within inner ear morphogenesis [PMID 15367676]
- Hoxa1 acts causally upstream of or within cellular response to retinoic acid [PMID 23723417]
- Hoxa1 acts causally upstream of or within facial nucleus development (results in development of facio-acoustic preganglion complex) [PMID 8102800]
- Hoxa1 acts causally upstream of or within anterior/posterior pattern specification (occurs in rhombomere 4) [PMID 15367676]
- Hoxa1 acts causally upstream of or within rhombomere 3 development (results in development of rhombomere 3) [PMID 9806922]
- Hoxa1 acts causally upstream of or within hindbrain development (results in development of rhombomere 3) [PMID 15367676]
- Hoxa1 acts causally upstream of or within cellular response to ethanol [PMID 19091803]
- Hoxa1 acts causally upstream of or within motor neuron axon guidance (occurs in rhombomere 3; occurs in motor neuron) [PMID 9806922]
- Hoxa1 acts causally upstream of or within anatomical structure formation involved in morphogenesis (results in formation of anatomical entity 2nd branchial arch) [PMID 10529420]
- Hoxa1 acts causally upstream of or within hindbrain development (results in development of rhombomere 5) [PMID 15367676]
- Hoxa1 acts causally upstream of or within anterior/posterior pattern specification (occurs in rhombomere 5) [PMID 15367676]
- Hoxa1 acts causally upstream of or within hindbrain development (results in development of rhombomere 4) [PMID 15367676]
- Hoxa1 acts causally upstream of or within anterior/posterior pattern specification (occurs in future hindbrain) [PMID 10529420]
- Hoxa1 acts causally upstream of or within anatomical structure morphogenesis [PMID 10529420]
- Hoxa1 acts causally upstream of or within anterior/posterior pattern specification (occurs in rhombomere 3) [PMID 15367676]
- Hoxa1 acts causally upstream of or within facial nerve structural organization [PMID 9806922]
- Hoxa1 acts causally upstream of or within positive regulation of transcription by RNA polymerase II [PMID 18787068]
- Hoxa1 acts causally upstream of or within regulation of transcription by RNA polymerase II [PMID 15465489]